superpathway of steroid hormone biosynthesis

45 reactions in ModelSEED biochemistry, ordered through shared intermediates.

1. Testosterone:NADP+ 17-oxidoreductase (rxn01338): NADP + Testosterone <=> NADPH + H+ + Androstenedione. EC 1.1.1.51, 1.1.1.64; dG'0 -0.4 +/- 1.5 kcal/mol (dGPredictor)
2. androstenedione 19-hydroxylase (rxn26974): O2 + Androstenedione + Reduced-Flavoproteins <=> H2O + H+ + 19-Hydroxyandrostenedione + Oxidized-Flavoproteins. EC 1.14.14.1
3. 19-hydroxyandrostendione 19-dehydrogenase (rxn26975): O2 + 19-Hydroxyandrostenedione + Reduced-Flavoproteins <=> 2 H2O + H+ + 19-Oxoandrostendione + Oxidized-Flavoproteins. EC 1.14.14.1
4. 19-oxoandrostenedione 2-beta:hydroxylase (rxn26976): O2 + 19-Oxoandrostendione + Reduced-Flavoproteins <=> H2O + Formate + 2 H+ + Estrone + Oxidized-Flavoproteins. EC 1.14.14.1
5. Estradiol-17beta:NAD+ 17-oxidoreductase (rxn01692): NAD + Estradiol <=> NADH + H+ + Estrone. EC 1.1.1.51, 1.1.1.62; dG'0 -1.0 +/- 1.8 kcal/mol (openTECR)
6. Estradiol-17beta:NADP+ 17-oxidoreductase (rxn01693): NADP + Estradiol <=> NADPH + H+ + Estrone. EC 1.1.1.51, 1.1.1.62; dG'0 2.4 +/- 0.4 kcal/mol (eQuilibrator)
7. RXN-7875.c (rxn01965): NADPH + O2 + H+ + Cholesterol => H2O + NADP + 22beta-Hydroxycholesterol. EC 1.14.13.-, 1.14.15.6
8. 22-beta-hydroxycholesterol 20-alpha-hydroxylation (rxn03322): NADPH + O2 + H+ + 22beta-Hydroxycholesterol => H2O + NADP + 20alpha,22beta-Dihydroxycholesterol. EC 1.14.15.6
9. RXN66-339.c (rxn26970): NADPH + O2 + H+ + 20alpha,22beta-Dihydroxycholesterol => 2 H2O + NADP + Pregnenolone + Isohexanal. EC 1.14.15.6
10. RXN66-340.c (rxn26971): NADPH + O2 + H+ + Pregnenolone => H2O + NADP + 17alpha-Hydroxypregnenolone. EC 1.14.99.9
11. RXN66-341.c (rxn26972): 2 NADPH + O2 + 2 H+ + 17alpha-Hydroxypregnenolone => 2 H2O + 2 NADP + Acetaldehyde + DHA. EC 4.1.2.30
12. dehydroepiandrosterone:NAD+ oxidoreductase (rxn16804): NAD + DHA <=> NADH + H+ + 5-Androstene-3,17-dione. EC 1.1.1.145, 1.1.1.51; dG'0 2.0 +/- 0.3 kcal/mol (eQuilibrator)
13. 5-androstene-3,17-dione delta5-delta4-isomerase (rxn16802): 5-Androstene-3,17-dione <=> Androstenedione. EC 5.3.3.1; dG'0 0.0 +/- 0.0 kcal/mol (eQuilibrator)
14. unnamed reaction (rxn44385): O2 + Androstenedione + Reduced flavin <=> H2O + H+ + 19-Hydroxyandrostenedione + Flavin
15. 19-hydroxyandrostendione 19-dehydrogenase (rxn46520): O2 + 19-Hydroxyandrostenedione + Reduced flavin <=> 2 H2O + H+ + 19-Oxoandrostendione + Flavin
16. unnamed reaction (rxn48294): O2 + 19-Oxoandrostendione + Reduced flavin <=> H2O + Formate + 2 H+ + Estrone + Flavin
17. testosterone reductase (rxn26973): NADPH + H+ + Testosterone <=> NADP + Androstanolone. EC 1.3.99.5
18. testosterone 19-hydroxylase (rxn26977): O2 + Testosterone + Reduced-Flavoproteins <=> H2O + H+ + 19-Hydroxytestosterone + Oxidized-Flavoproteins. EC 1.14.14.1
19. 19-hydroxytestosterone 19-dehydrogenase (rxn26978): O2 + 19-Hydroxytestosterone + Reduced-Flavoproteins <=> 2 H2O + H+ + 19-Oxotestosterone + Oxidized-Flavoproteins. EC 1.14.14.1
20. 19-oxotestosterone 2-betahydroxylation (rxn26979): O2 + 19-Oxotestosterone + Reduced-Flavoproteins <=> H2O + Formate + 2 H+ + Estradiol + Oxidized-Flavoproteins. EC 1.14.14.1
21. 17beta,20alpha-hydroxysteroid dehydrogenase (rxn19675): Estradiol + NAD-P-OR-NOP <=> H+ + Estrone + NADH-P-OR-NOP. EC 1.1.1.62
22. unnamed reaction (rxn41586): O2 + Testosterone + Reduced flavin <=> H2O + Flavin
23. unnamed reaction (rxn47997): O2 + 2 H+ + Cholesterol + 2 Reduced-adrenal-ferredoxins <=> H2O + 22beta-Hydroxycholesterol + 2 Oxidized-adrenal-ferredoxins
24. 22-beta-hydroxycholesterol 20-alpha-hydroxylation (rxn44534): O2 + 2 H+ + 22beta-Hydroxycholesterol + 2 Reduced-adrenal-ferredoxins <=> H2O + 20alpha,22beta-Dihydroxycholesterol + 2 Oxidized-adrenal-ferredoxins
25. unnamed reaction (rxn42244): O2 + 2 H+ + 20alpha,22beta-Dihydroxycholesterol + 2 Reduced-adrenal-ferredoxins <=> 2 H2O + Pregnenolone + Isohexanal + 2 Oxidized-adrenal-ferredoxins
26. pregnenolone 3-dehydrogenase (rxn26982): NAD + Pregnenolone <=> NADH + H+ + pregn-5-ene-3,20-dione. EC 1.1.1.145; dG'0 2.2 +/- 0.4 kcal/mol (eQuilibrator)
27. progesterone isomerase (rxn26983): pregn-5-ene-3,20-dione <=> Progesterone. EC 5.3.3.1; dG'0 0.0 +/- 0.0 kcal/mol (eQuilibrator)
28. progesterone 17-hydroxylase (rxn26984): NADPH + O2 + H+ + Progesterone => H2O + NADP + 17alpha-Hydroxyprogesterone. EC 1.14.99.9
29. 17-hydroxyprogesterone 21-hydroxylase (rxn26985): NADPH + O2 + H+ + 17alpha-Hydroxyprogesterone => H2O + NADP + Cortodoxone. EC 1.14.99.10
30. 11-deoxycortisol oxidase (rxn26986): NADPH + O2 + H+ + Cortodoxone => H2O + NADP + Cortisol. EC 1.14.15.4
31. progesterone 21-hydroxylase (rxn26987): NADPH + O2 + H+ + Progesterone => H2O + NADP + DOC. EC 1.14.99.10
32. 11-deoxycorticosterone hydroxylase (rxn26988): NADPH + O2 + H+ + DOC => H2O + NADP + Corticosterone. EC 1.14.15.4
33. corticosterone 18-hydroxylase (rxn26989): NADPH + O2 + H+ + Corticosterone => H2O + NADP + 18-Hydroxycorticosterone. EC 1.14.15.5
34. 18-hydroxycorticosterone 18-methyl oxidase (rxn26990): NADPH + O2 + H+ + 18-Hydroxycorticosterone => 2 H2O + NADP + Aldosterone. EC 1.14.15.5
35. unnamed reaction (rxn40806): O2 + 2 H+ + DOC + 2 Reduced-adrenal-ferredoxins <=> H2O + Corticosterone + 2 Oxidized-adrenal-ferredoxins. EC 1.14.15.4
36. unnamed reaction (rxn45381): O2 + 2 H+ + Corticosterone + 2 Reduced-adrenal-ferredoxins <=> H2O + 2 Oxidized-adrenal-ferredoxins
37. unnamed reaction (rxn41065): O2 + Pregnenolone + Reduced flavin <=> H2O + H+ + 17alpha-Hydroxypregnenolone + Flavin. EC 1.14.14.19
38. unnamed reaction (rxn43053): O2 + 17alpha-Hydroxypregnenolone + Reduced flavin <=> H2O + Acetate + 2 H+ + DHA + Flavin. EC 1.14.14.32
39. unnamed reaction (rxn41844): O2 + 2 H+ + 18-Hydroxycorticosterone + 2 Reduced-adrenal-ferredoxins <=> 2 H2O + Aldosterone + 2 Oxidized-adrenal-ferredoxins. EC 1.14.15.5
40. unnamed reaction (rxn42014): O2 + Progesterone + Reduced flavin <=> H2O + Flavin
41. unnamed reaction (rxn43678): O2 + 19-Hydroxytestosterone + Reduced flavin <=> 2 H2O + H+ + Flavin + 19-Oxotestosterone
42. 19-oxotestosterone 2-betahydroxylation (rxn48501): O2 + 19-Oxotestosterone + Reduced flavin <=> H2O + Formate + 2 H+ + Estradiol + Flavin
43. unnamed reaction (rxn44375): O2 + 2 H+ + 17alpha-Hydroxyprogesterone + 2 Reduced-adrenal-ferredoxins <=> H2O + Cortodoxone + 2 Oxidized-adrenal-ferredoxins
44. unnamed reaction (rxn45455): O2 + 2 H+ + Cortodoxone + 2 Reduced-adrenal-ferredoxins <=> H2O + Cortisol + 2 Oxidized-adrenal-ferredoxins
45. unnamed reaction (rxn47000): O2 + 2 H+ + Progesterone + 2 Reduced-adrenal-ferredoxins <=> H2O + DOC + 2 Oxidized-adrenal-ferredoxins

Classes: Hormone Biosynthesis

Contains: androgen biosynthesis; estradiol biosynthesis I (via estrone); estradiol biosynthesis II; glucocorticoid biosynthesis; mineralocorticoid biosynthesis; pregnenolone biosynthesis; progesterone biosynthesis